Tab2: innate immunity interactions
Curated in InnateDB. Organism: Mus musculus.

- ERBB4 physically interacts with Tab2 (physical interaction). anti tag coimmunoprecipitation, kidney cell line, PMID 17018285
- NCOR1 physically interacts with Tab2 (physical interaction). coimmunoprecipitation, kidney cell line, PMID 17018285
- Tab2 interacts with Map3k7 (physical association). pull down, PMID 17158449; anti bait coimmunoprecipitation, PMID 17158449; anti tag coimmunoprecipitation, PMID 17158449; anti bait coimmunoprecipitation, fibroblast, dermis, PMID 19955178; affinity chromatography technology, PMID 19955178; affinity chromatography technology, PMID 17384642
- Tab2 interacts with Ppp6c (physical association). anti bait coimmunoprecipitation, fibroblast, dermis, PMID 19955178
- Tab2 interacts with Tnfrsf1a (physical association). coimmunoprecipitation, embryonic fibroblast cell line, PMID 19150425
- Tab2 physically interacts with Map3k7 (physical interaction). coimmunoprecipitation, fibroblast, connective tissue, PMID 17158449
- Tab2 physically interacts with Ncor1 (physical interaction). two hybrid, PMID 12150997
- Tab2 physically interacts with Traf2 (physical interaction). coimmunoprecipitation, macrophage, bone marrow, PMID 17384642
- Tab2 physically interacts with Trim30a (physical interaction). anti tag coimmunoprecipitation, kidney cell line, PMID 18345001; coimmunoprecipitation, macrophage, ascites, PMID 18345001